mannose-inositol-P-P-ceramide (cpd16820) in ModelSEED biochemistry

Formed in:
- GDP-mannose + inositol-phosphoryl-P-ceramide <=> GDP + mannose-inositol-P-P-ceramide (rxn12883)
Consumed in:
- 1-Phosphatidyl-myo-inositol + mannose-inositol-P-P-ceramide <=> H2O + inositol-mannose-P-inositol-P-P-ceramide (rxn13014)